Organism: Burkholderia pseudomallei (strain 1710b)

Member: S-adenosylmethionine:tRNA ribosyltransferase-isomerase, gene queA (BURPS1710b_3369), UniProt Q3JNW2, EC 2.4.99.17
  7-aminomethyl-7-carbaguanosine(34) in tRNA + S-adenosyl-L-methionine = epoxyqueuosine(34) in tRNA + adenine + L-methionine + 2 H(+) [RHEA:32155]
  Location: Cytoplasm
  Evidence for the pathway: by sequence model
Member: NADPH-dependent 7-cyano-7-deazaguanine reductase, gene queF (BURPS1710b_0839), UniProt Q3JW01, EC 1.7.1.13
  7-aminomethyl-7-carbaguanine + 2 NADP(+) = 7-cyano-7-carbaguanine + 2 NADPH + 3 H(+) [RHEA:13409]
  Location: Cytoplasm
  Function: Catalyzes the NADPH-dependent reduction of 7-cyano-7-deazaguanine (preQ0) to 7-aminomethyl-7-deazaguanine (preQ1).
  Evidence for the pathway: by sequence model

Pathway: tRNA-queuosine biosynthesis (trna modification) in Burkholderia pseudomallei (strain 1710b).
